Text mining of the figure suggests these Homo sapiens genes: IRF3, CASP3, TBK1, CGAS, BCL2L1, BAK1, BAX, CYCS, APAF1, FADD, CASP8, CASP9, CASP7, NFKB1, RIPK3, TNF, MLKL

Caption: STING1 in apoptosis, mitotic cell death, and necroptosis. a In response to mtDNA, nDNA, or ER stress, STING1 activates IRF3. IRF3 can increase BAX/BAK1-mediated MOMP by forming an IRF3-BAX complex or inhibiting BCL2L1, leading to caspase activation and ultimately apoptosis. In turn, increased apoptosis double-regulates the STING1-IRF3 pathway by releasing mtDNA or activating CASP3-mediated cleavage of CGAS or IRF3. b, STING1 triggers necroptosis by cooperating with downstream type I IFN-mediated MLKL expression and TNF-induced phosphorylation of RIPK1 and RIPK3. APAF1 apoptotic peptidase activating factor 1, BAK1 BCL2 antagonist/killer 1, BAX BCL2-associated X, apoptosis regulator, BCL2L1 BCL2-like 1, CASP caspase, cGAMP cyclic GMP-AMP, CGAS cyclic GMP-AMP synthase, CYCS cytochrome C, ER endoplasmic reticulum, FADD Fas associated via death domain, IFN interferon, IMM inner mitochondrial membrane, IRF3 interferon regulatory factor 3, MLKL mixed-lineage kinase domain-like pseudokinase, MOMP mitochondrial outer membrane permeability, NFKB1 nuclear factor kappa B subunit 1, RIPK1 receptor interacting serine/threonine kinase 1, RIPK3 receptor interacting serine/threonine kinase 3, STING1 stimulator of interferon response cGAMP interactor 1, TBK1 TANK binding kinase 1, TNF tumor necrosis factor
Paper: The STING1 network regulates autophagy and cell death. Ruoxi Zhang, et al. Signal Transduct Target Ther. 2021;6:208. PMC8172903, F3
Pathway figure: STING1 network regulates autophagy and cell death
